Phosphatase yqaB (yqaB, b2690, UniProt P77475)

Organism: Escherichia coli K-12 MG1655
EC: 3.1.3.-
Location: Cytoplasmic
General function: Involved in catalytic activity
Specific function: Catalyzes the dephosphorylation of the artificial chromogenic substrate p-nitrophenyl phosphate (pNPP) and of the natural substrates fructose 1-phosphate and 6-phosphogluconate

Reactions:
Glucose 1-phosphate <=> Glucose 6-phosphate (R00959; PMID 21988831)
Fructose 1-phosphate + Water => D-fructose + Phosphate

Metabolites:
Fructose 1-phosphate; Glucose 1-phosphate; Glucose 6-phosphate; Phosphate; Water

Gene Ontology:
Function: catalytic activity; hydrolase activity
Process: metabolic process

References:
PMID 9278503, PMID 16738553, PMID 15808744, PMID 9205837